# Endemic Tyrolean Infantile Cirrhosis
Organism: Homo sapiens
Source: DisGeNet, disease

Members (2):
1. KRT18, KRT8